DHRS7: innate immunity interactions
Curated in InnateDB. Organism: Homo sapiens.

DHRS7 interacts with RICTOR (physical association). coimmunoprecipitation, kidney cell line, PMID 17461779